Saccharomyces cerevisiae S288C: enzymatic reactions outside pathways, EC 1.6

Source: YeastCyc

Reactions:
- 2 ferrihemoglobin + NADH <=> 2 ferrohemoglobin + NAD+ + H+ (EC 1.6.2.2; RXN-11195)
   enzyme: NADH-cytochrome b5 reductase, encoded by CBR1 (YIL043C), MCR1 (YKL150W)
   enzyme: cytochrome-b5 reductase, encoded by PGA3 (YML125C), AIM33 (YML087C)
- n oxidized hemoprotein + NADPH + H+ => n reduced hemoprotein + NADP+ (EC 1.6.2.4; NADPH--FERRIHEMOPROTEIN-REDUCTASE-RXN)
   enzyme: NADPH—hemoprotein reductase, encoded by NCP1 (YHR042W)
- 2 ferricytochrome b5 + NADH => 2 ferrocytochrome b5 [cytosol] + NAD+ [cytosol] + H+ [cytosol] (EC 1.6.2.2; CYTOCHROME-B5-REDUCTASE-RXN)
   enzyme: NADH-cytochrome b5 reductase, encoded by MCR1 (YKL150W)
   enzyme: cytochrome-b5 reductase, encoded by PGA3 (YML125C), AIM33 (YML087C)
   enzyme: NADH-cytochrome b5 reductase, encoded by CBR1 (YIL043C); cofactors: FAD; inhibited by p-chloromercuribenzoate, mercuric chloride, NAD+ (competitive); Km a ferricytochrome b5 0.8 µM, NADH 6.3 µM; evidence: experimental, PMID 10622712, 14930. Note: Recombinant Saccharomyces cerevisiae cytochrome b5 and cytochrome b5 reductase were purified from a S. cerevisiae microsomal fraction and assayed spectrophotometrically. NADPH could not serve as cofactor [PMID 10622712].  Data from [PMID 14930] are for cytochrome b5 reductase purified from a S. cerevisiae microsomal fraction. Cytochrome c was not a substrate. The enzyme can use both the α and β forms of NADH. [PMID 14930].
- NADPH + 2 quinone + H+ => NADP+ + 2 semiquinone (EC 1.6.5.5; QOR-RXN)
   enzyme: NADPH:quinone reductase, encoded by ZTA1 (YBR046C)
- an oxidized electron carrier + NADPH + H+ <=> a reduced two electron carrier + NADP+ (EC 1.6.99.1; NADPH-DEHYDROGENASE-RXN)
   enzyme: NADPH dehydrogenase, encoded by OYE3 (YPL171C)
   enzyme: NADPH dehydrogenase, encoded by OYE2 (YHR179W); evidence: experimental, PMID 9830019
